TOMM70
Type: protein
Organism: Homo sapiens
Identifier: O94826
Protein name: Mitochondrial import receptor subunit TOM70

Targets:
1. TOMM70 up-regulates the activity of HSP90AA1 by binding. PMID 12526792
2. TOMM70 up-regulates the activity of HSPA1A by binding. PMID 12526792
3. TOMM70 is a component of TOM40 complex (complex). PMID 18331822